Receptor: GPC3+IGF1R
Organism: Homo sapiens

Ligands in cell-cell communication lists:
- IGF1 (Insulin-like growth factor 1): listed by OmniPath ligrecextra